Pyridoxine 5'-phosphate biosynthesis in Dichelobacter nodosus (strain VCS1703A)

Class: Cofactor biosynthesis

Sub-pathway: pyridoxine 5'-phosphate from D-erythrose 4-phosphate
Step 3 of 5: Phosphoserine aminotransferase, gene serC (DNO_0670), UniProt A5EV80, EC 2.6.1.52
  O-phospho-L-serine + 2-oxoglutarate = 3-phosphooxypyruvate + L-glutamate [RHEA:14329]
  4-(phosphooxy)-L-threonine + 2-oxoglutarate = (R)-3-hydroxy-2-oxo-4-phosphooxybutanoate + L-glutamate [RHEA:16573]
  Cofactors: pyridoxal 5'-phosphate
  Location: Cytoplasm
  Function: Catalyzes the reversible conversion of 3-phosphohydroxypyruvate to phosphoserine and of 3-hydroxy-2-oxo-4-phosphonooxybutanoate to phosphohydroxythreonine.
  Evidence for the pathway: by sequence model
